Regulator: BAG1
Type: protein
Organism: Homo sapiens
Identifier: Q99933
Protein name: BAG family molecular chaperone regulator 1

Targets:
- BAG1 down-regulates the activity of PPP1R15A. PMID 12724406
- BAG1 up-regulates the activity of BCL2 by binding. PMID 7834747
- BAG1 up-regulates the activity of HSPA8 by binding. PMID 27474739
- BAG1 up-regulates the activity of STUB1 by binding. PMID 11676916
- BAG1 destabilizes HSPA8 by binding. PMID 11676916